iron(III) transport system permease protein
KEGG ortholog K02011
Symbol: afuB, fbpB

Pathways
  ABC transporters (map02010)

Functional classification
  KEGG Orthology (KO) > Brite Hierarchies > Protein families: signaling and cellular processes > Transporters
  Transporters > ABC transporters, prokaryotic type > Mineral and organic ion transporters > Iron(III) transporter

Genes in model organisms
  Pseudomonas aeruginosa PAO1: hitB, PA5216
  Synechocystis sp. PCC 6803: sll0238, hitB

Cross-references
  COG: COG1178
  TC: 3.A.1.10 3.A.1.20

References
  Wyckoff EE et al. Characterization of ferric and ferrous iron transport systems in Vibrio cholerae. J Bacteriol 188:6515-23 (2006) PMID:16952942 [V.cholerae]
  Katoh H et al. Genes essential to iron transport in the cyanobacterium Synechocystis sp. strain PCC 6803. J Bacteriol 183:2779-84 (2001) PMID:11292796 [Synechocystis]
